SynGO synapse annotation of Eif3e
Organism: Mus musculus
Type: Gene Ontology causal activity model
Rationale: The protein co-purifies with post-synaptic densities in a purification scheme starting from juvenile mouse hippocampus, and is identified by mass spectrometry. - The protein is listed in Sup.Table S12 tab "other fractions". 19/09/2018 Pim - Protein mentioned on row 3530 of Suppl.Table.12. Experimental description: "juvenile mouse hippocampus"
Gene products: Eif3e

Annotated activities:
1. activity of Eif3e [cell fractionation, mass spectrometry: PMID 25211037]
   occurs in: postsynaptic density (part of hippocampal formation) [PMID 25211037]